Peptidoglycan biosynthesis in Gloeothece citriformis (strain PCC 7424) (Cyanothece sp. (strain PCC 7424))

Class: Cell wall biogenesis

Member: D-alanine--D-alanine ligase, gene ddl (PCC7424_0104), UniProt B7K991, EC 6.3.2.4
  2 D-alanine + ATP = D-alanyl-D-alanine + ADP + phosphate + H(+) [RHEA:11224]
  Cofactors: Mg(2+), Mn(2+)
  Location: Cytoplasm
  Evidence for the pathway: by sequence model
Member: Phospho-N-acetylmuramoyl-pentapeptide-transferase, gene mraY (PCC7424_0466), UniProt B7KDB2, EC 2.7.8.13
  UDP-N-acetyl-alpha-D-muramoyl-L-alanyl-gamma-D-glutamyl-meso-2,6-diaminopimeloyl-D-alanyl-D-alanine + di-trans,octa-cis-undecaprenyl phosphate = di-trans,octa-cis-undecaprenyl diphospho-N-acetyl-alpha-D-muramoyl-L-alanyl-D-glutamyl-meso-2,6-diaminopimeloyl-D-alanyl-D-alanine + UMP [RHEA:28386]
  Cofactors: Mg(2+)
  Location: Cell inner membrane; Multi-pass membrane protein
  Evidence for the pathway: by sequence model
Member: UDP-N-acetylmuramate--L-alanine ligase, gene murC (PCC7424_2222), UniProt B7KHE9, EC 6.3.2.8
  UDP-N-acetyl-alpha-D-muramate + L-alanine + ATP = UDP-N-acetyl-alpha-D-muramoyl-L-alanine + ADP + phosphate + H(+) [RHEA:23372]
  Location: Cytoplasm
  Evidence for the pathway: by sequence model
Member: UDP-N-acetylmuramoylalanine--D-glutamate ligase, gene murD (PCC7424_5165), UniProt B7KH28, EC 6.3.2.9
  UDP-N-acetyl-alpha-D-muramoyl-L-alanine + D-glutamate + ATP = UDP-N-acetyl-alpha-D-muramoyl-L-alanyl-D-glutamate + ADP + phosphate + H(+) [RHEA:16429]
  Location: Cytoplasm
  Evidence for the pathway: by sequence model
Member: UDP-N-acetylglucosamine--N-acetylmuramyl-(pentapeptide) pyrophosphoryl-undecaprenol N-acetylglucosamine transferase, gene murG (PCC7424_3506), UniProt B7KGH1, EC 2.4.1.227
  di-trans,octa-cis-undecaprenyl diphospho-N-acetyl-alpha-D-muramoyl-L-alanyl-D-glutamyl-meso-2,6-diaminopimeloyl-D-alanyl-D-alanine + UDP-N-acetyl-alpha-D-glucosamine = di-trans,octa-cis-undecaprenyl diphospho-[N-acetyl-alpha-D-glucosaminyl-(1->4)]-N-acetyl-alpha-D-muramoyl-L-alanyl-D-glutamyl-meso-2,6-diaminopimeloyl-D-alanyl-D-alanine + UDP + H(+) [RHEA:31227]
  Location: Cell inner membrane; Peripheral membrane protein; Cytoplasmic side
  Function: Cell wall formation. Catalyzes the transfer of a GlcNAc subunit on undecaprenyl-pyrophosphoryl-MurNAc-pentapeptide (lipid intermediate I) to form undecaprenyl-pyrophosphoryl-MurNAc-(pentapeptide)GlcNAc (lipid intermediate II).
  Evidence for the pathway: by sequence model
Member: Glutamate racemase, gene murI (PCC7424_1797), UniProt B7KCC4, EC 5.1.1.3
  L-glutamate = D-glutamate [RHEA:12813]
  Function: Provides the (R)-glutamate required for cell wall biosynthesis.
  Evidence for the pathway: by sequence model
